phytate degradation I

Organisms with evidence: Homo sapiens, Escherichia coli str. K-12 substr. MG1655, Arabidopsis thaliana
Source: MetaCyc

Identifier: PWY-4702
Pathway class: Phytate Degradation
Expected taxonomic range: Viridiplantae

Reactions in order:
1. phytate + H2O => D-myo-inositol (1,2,3,5,6) pentakisphosphate + phosphate (EC 3.1.3.62, 3.1.3.26; RXN-7241)
   enzyme: myo-inositol-hexakisphosphate phosphohydrolase, gene not recorded (protein phytase / 4-phytase); inhibited by Zn2+, Fe3+, fluoride (competitive), Cu2+, Fe2+
   enzyme: inositol hexakisphosphate 4-phosphatase [Homo sapiens], encoded by MINPP1 (UNQ900/PRO1917); located in endoplasmic reticulum
   enzyme: myo-inositol-hexakisphosphate 4-phosphohydrolase, gene not recorded (protein phytase / 4-phytase); inhibited by Zn2+, vanadate, Cu2+, tungstate, phosphate, molybdate, Fe3+, fluoride, Fe2+
   enzyme: myo-inositol-hexakisphosphate 4-phosphohydrolase, gene not recorded (protein phytase / 4-phytase)
2. D-myo-inositol (1,2,3,5,6) pentakisphosphate + H2O => D-myo-inositol (1,2,3,6) tetrakisphosphate + phosphate (RXN-7247)
   no enzyme is linked to this step in the database
3. D-myo-inositol (1,2,3,6) tetrakisphosphate + H2O => D-myo-inositol (1,2,3) trisphosphate + phosphate (RXN-7248)
   no enzyme is linked to this step in the database
4. D-myo-inositol (1,2,3) trisphosphate + H2O => D-myo-inositol (1,2) bisphosphate + phosphate (EC 3.1.3.62; RXN-7250)
   enzyme: myo-inositol-triphosphate phosphohydrolase, gene not recorded (protein multiple inositol-polyphosphate phosphatase)
5. D-myo-inositol (1,2,3,6) tetrakisphosphate + H2O => D-myo-inositol (1,2,6) trisphosphate + phosphate (RXN-7249)
   no enzyme is linked to this step in the database
   follows step 2
6. phytate + H2O => D-myo-inositol (1,2,4,5,6)-pentakisphosphate + phosphate (EC 3.1.3.8; RXN0-1001)
   enzyme: 3-phytase [Escherichia coli], encoded by agp (b1002); located in periplasm (sensu Gram-negative Bacteria)
7. D-myo-inositol (1,2,4,5,6)-pentakisphosphate + H2O => D-myo-inositol (1,2,5,6) tetrakisphosphate + phosphate (RXN-7243)
   enzyme: myo-inositol-pentakisphosphate phosphohydrolase, gene not recorded (protein phytase / 3-phytase)
8. D-myo-inositol (1,2,3,5,6) pentakisphosphate + H2O => D-myo-inositol (1,2,5,6) tetrakisphosphate + phosphate (RXN-7242)
   enzyme: myo-inositol-pentakisphosphate phosphohydrolase, gene not recorded (protein phytase / 4-phytase)
   follows step 1
9. D-myo-inositol (1,2,5,6) tetrakisphosphate + H2O => D-myo-inositol (1,2,6) trisphosphate + phosphate (RXN-7244)
   enzyme: myo-inositol-tetrakisphosphate phosphohydrolase, gene not recorded (protein phytase / 3-phytase)
   follows step 7
10. D-myo-inositol (1,2,6) trisphosphate + H2O => D-myo-inositol (1,2) bisphosphate + phosphate (RXN-7245)
   enzyme: myo-inositol-triphosphate phosphohydrolase, gene not recorded (protein phytase / 4-phytase)
   follows step 5
11. D-myo-inositol (1,2) bisphosphate + H2O => 1D-myo-inositol 2-monophosphate + phosphate (EC 3.1.3.62; RXN-7246)
   enzyme: myo-inositol-biphosphate phosphohydrolase, gene not recorded (protein phytase / 4-phytase)
   follows step 4
12. 1D-myo-inositol 2-monophosphate + H2O => myo-inositol + phosphate (EC 3.1.3.25; RXN-7253)
   enzyme: inositol monophosphatase [Escherichia coli], encoded by suhB (b2533); cofactors: Mg2+; inhibited by Li+; located in cytosol
   enzyme: myo-inositol-monophosphate phosphohydrolase, gene not recorded (protein phytase / 4-phytase)
13. D-myo-inositol (1,2) bisphosphate + H2O => 1D-myo-inositol 1-monophosphate + phosphate (EC 3.1.3.-; RXN-7251)
   no enzyme is linked to this step in the database
   follows step 4, 10
14. H2O + 1D-myo-inositol 1-monophosphate => myo-inositol + phosphate (EC 3.1.3.25; RXN0-5408)
   enzyme: inositol-1(or 4)-monophosphatase [Arabidopsis thaliana], encoded by AT1G31190 (At1g31190)
   enzyme: myo-inositol-1-phosphate monophosphatase [Homo sapiens], encoded by IMPA1 (P29218); activated by Mg2+; inhibited by Li+ (uncompetitive), phosphate (competitive)
   enzyme: myo-inositol 1-phosphate monophosphatase [Arabidopsis thaliana], encoded by HISN7 (At4g39120), AT1G31190 (At1g31190), VTC4 (At3g02870)
   enzyme: inositol-phosphate phosphatase [Escherichia coli], encoded by suhB (b2533); cofactors: Mg2+; inhibited by Li+; located in cytosol
   enzyme: myo-inositol-1-phosphate monophosphatase [Homo sapiens], encoded by IMPA2 (O14732)
   enzyme: inositol-1-phosphate monophosphatase [Homo sapiens], encoded by IMPAD1 (Q9NX62)

Genes (9): MINPP1, agp, suhB, AT1G31190, IMPA1, HISN7, IMPA2, VTC4, IMPAD1
